Category: trans-Golgi network
Organism: Homo sapiens
Source: UniProt location, location

Members (78):
AP1AR, APOA5, ARAP1, ARFGEF2, ARFRP1, ASAP1, ATP11B, AZIN2, BACE1, BMP1, BST2, C17orf75, CAV1, CBY1, CCDC91, CD74, CDH1, CHAC1, CIMAP3, CLASP1, CLASP2, CLN3, CORO7, DNAAF6, DPY30, EIPR1, FAM91A1, FAT2, GAK, GBF1, GDI1, GDI2, GFRA1, GPER1, GSAP, HOOK2, KLHL20, MYO18A, NAGPA, OCRL, OPTN, OSBP, PACS1, PARP12, PCSK1N, PHETA1, PHETA2, PIK3C2A, PLA2G5, PREPL
PRKD1, PRKD2, RAB11A, RAB21, RAB29, RAB31, RAB43, RAB7B, RELCH, RSC1A1, SCOC, SGSM1, SH3RF1, SLC30A7, SNX9, SOD3, TBC1D14, TBC1D23, TJAP1, TMEM230, TMEM79, TRIM3, VPS41, VPS51, VPS54, WDR11, WDR44, WIPI1